Synthetic pathway for imidazolium/benzimidazolium salts 5–9
New Amphiphilic Imidazolium/Benzimidazolium Calix[4]arene Derivatives: Synthesis, Aggregation Behavior and Decoration of DPPC Vesicles for Suzuki Coupling in Aqueous Media. Vladimir Burilov, et al. Nanomaterials (Basel). 2020 Jun;10(6):1143. PMC7353316, S1
